Nitrogen-induced metabolic changes and molecular determinants of carbon allocation in Dunaliella tertiolecta
Nitrogen-induced metabolic changes and molecular determinants of carbon allocation in Dunaliella tertiolecta. Kenneth Wei Min Tan, et al. Sci Rep. 2016;6:37235. PMC5110973, F4

Arrows represent potential carbon fluxes. Enzymes are in bold italics. Blue arrows represent reducing power (NADPH) and red arrows represent acetyl-CoA. Black boxes denote pathway names. A recently proposed C4-like carbon-concentrating mechanism (CCM) in microalgae is shown to depict an alternative route for carbon assimilation. Neutral lipid droplets found in microalgae consist mostly of triacylglycerols (TAGs), formed by combining FAs and glycerol. Legend: ACCase, acetyl-CoA carboxylase; ACD, acyl-CoA dehydrogenase; ACL, ATP-citrate lyase; ACS, acyl-CoA synthetase; AGPP, ADP-glucose pyrophosphorylase; AMY, amylase; CA, carbonic anhydrase; DGAT, diacylglycerol acyltransferase; DHAP, dihydroxyacetone phosphate; F1,6 P, fructose 1,6-bisphosphate; F6P, fructose 6-phosphate; FAT, fatty acyl-acyl carrier protein (ACP) thioesterase; G1P, glucose 1-phosphate; G6P, glucose 6-phosphate; G6PDH: G6P dehydrogenase, GAP, glyceraldehyde 3-phosphate; GPAT, glycerol-3-phosphate acyltransferase; GPDH, glycerol-3-phosphate dehydrogenase; MAL, malate; MDH, malate dehydrogenase; MME: NADP-malic enzyme; OAA, oxaloacetate; PDC, pyruvate dehydrogenase complex; PEP, phosphoenolpyruvate; PEPC, PEP carboxylase; PK, pyruvate kinase; Ru5P, ribulose 5-phosphate; Ru1,5BP, ribulose 1,5-bisphosphate; RuBisCO, Ru1,5BP carboxylase/oxygenase; TPT, triose phosphate translocator; 3-PGA, 3-phosphoglycerate; 6PGDH, 6-phosphogluconate dehydrogenase. Please refer to for abbreviations of genes involved in starch synthesis and photosynthesis and antenna proteins.

Possible Homo sapiens genes, matched automatically to the figure's text: GIP, PDC, MAL, MME, PEPC, LPA, ACD
